Caption: De novo biosynthetic routes for 2-PE, p-coumaric acid, resveratrol, and violacein production through the shikimate pathway in Y. lipolytica. PEP, phosphoenolpyruvate; E4P, erythrose-4P; DAHP, 3-deoxy-arabino-heptulonate-7-phosphate; 4HPP, 4-hydroxyphenylpyruvate; PAH, phenylacetaldehyde; 2-PE, 2-phenylethanol; ylTKT, transketolase; ylPYK, pyruvate kinase; ylARO3, 3-deoxy-7-phosphoheptulonate synthase; ylARO4, 3-deoxy-7-phosphoheptulonate synthase; ylARO5, 3-deoxy-7-phosphoheptulonate synthase; ylARO1, pentafunctional AROM polypeptide; ylARO2, chorismate synthase; ylARO7, chorismate mutase; ylTRP2, anthranilate synthase; ylTRP3, anthranilate synthase; ylTRP4, anthranilate phosphoribosyltransferase; ylTRP1, phosphoribosylanthranilate isomerase; ylTRP5, tryptophan synthase; ylTYP1, prephenate dehydrogenase; ylARO8, aromatic amino acid aminotransferase; ylARO9, aromatic amino acid aminotransferase; ylPHA2, prephenate dehydratase; ylARO10, phenylpyruvate decarboxylase; ylPAR4, phenylacetaldehyde reductases; ylHPD, 4-hydroxyphenylpyruvate dioxygenase; ylALD2, aldehyde dehydrogenase; ylALD3, aldehyde dehydrogenase; scARO7fbr, the feedback-resistant chorismate mutase from S. cerevisiae; BbxfpK, phosphoketolase from Bifidobacterium breve; AcxpkA, phosphoketolase from Acidobacterium capsulatum; ecaroGfbr, the feedback-resistant 3-deoxy-7-phosphoheptulonate synthase from E. coli; scARO4fbr, the feedback-resistant 3-deoxy-7-phosphoheptulonate synthase from S. cerevisiae; rgTAL, tyrosineammonia-lyase from Rhodotorula toruloides; pc4CL, 4-coumarate-CoA ligase from Petroselinum crispum; VvSTS1, resveratrol synthase from Vitis vinifera; VioA, tryptophan oxidase; VioB/VioE, protodeoxyviolaceinate synthase; VioD, protodeoxyviolaceinate monooxygenase; VioC, violacein synthase. All violacein pathway genes were amplified from the genomic DNA of Chromobacterium violaceum. Right corner shows the chromosomal integration of the chosen pathways.
Paper: Engineering Yarrowia lipolytica as a Chassis for De Novo Synthesis of Five Aromatic-Derived Natural Products and Chemicals. Yang Gu, et al. ACS Synth Biol. 2020 Aug 21;9(8):2096-2106. PMC7445739, Figure 1
Pathway figure: De novo biosynthetic routes for 2-PE, p-coumaric acid, resveratrol, and violacein production through the shikimate pathway in Y. lipolytica
